# EPB41L4B
Type: protein
Organism: Homo sapiens
Identifier: Q9H329
Protein name: Band 4.1-like protein 4B

Curated causal relations that act on it:
ERG (Transcriptional regulator ERG) increases the expression of EPB41L4B by transcriptional regulation (indirect).
  Evidence (PMID 20860828; Homo sapiens): EPB41L3 downregulation and EPB41L4B upregulation were essentially restricted to the 22 cases with ERG overexpression.